NUDT4
Organism: Homo sapiens
Identifier: Q9NZJ9
Protein name: Diphosphoinositol polyphosphate phosphohydrolase 2

Regulation collected from pathway and interaction resources:
1. Signalling regulators without a cited paper, each activates NUDT4: DYRK2, FGFR2, NPR2, YES1 [Wang]

Intercellular roles and location: intracellular